Oxidized azurin (cpd12711) in ModelSEED biochemistry

formula CuR, charge 2, mass 0.0

Synonyms: Azurinox; oxidized [azurin]

KEGG C05357

Consumed in:
- H2O + NO + Oxidized azurin <=> H+ + Nitrite + Reduced azurin (rxn05890, EC 1.7.2.1)
- H2O + Arsenite + Oxidized azurin <=> 3 H+ + Arsenate + Reduced azurin (rxn06963, EC 1.20.98.1)
- H2O + Arsenite + 2 Oxidized azurin <=> 3 H+ + Arsenate + 2 Reduced azurin (rxn14036, EC 1.20.9.1)
- 1-Alcohol + 2 Oxidized azurin <=> 2 H+ + RCHO + 2 Reduced azurin (rxn16324, EC 1.1.9.1)
- H2O + p-Cresol + 4 Oxidized azurin <=> 4 H+ + p-Hydroxybenzaldehyde + 4 Reduced azurin (rxn48958)
- H2O + RCH2NH2 + 2 Oxidized azurin <=> NH3 + 2 H+ + RCHO + 2 Reduced azurin (rxn52511)
- 1-Alcohol + 2 Oxidized azurin <=> 2 H+ + 2 Reduced azurin + an_aldehyde (rxn53086)
- H2O + p-Cresol + 2 Oxidized azurin <=> 2 H+ + 2 Reduced azurin + 4-Hydroxy-benzylalcohol (rxn54192)
- 2 Oxidized azurin <=> 2 H+ + p-Hydroxybenzaldehyde + 2 Reduced azurin (rxn54193)
- H2O + Tyramine + 2 Oxidized azurin <=> NH3 + 2 H+ + 4-Hydroxyphenylacetaldehyde + 2 Reduced azurin (rxn54226)
- H2O + 2 Oxidized azurin + (+)-Pinoresinol <=> 2 H+ + 2 Reduced azurin + (+)-6-hydroxypinoresinol (rxn55771)